Choline
Danio rerio, Comparative Toxicogenomics Database, MeSH D002794

Effects on cell and tissue processes:
- [Chlorpyrifos results in decreased acetylcholine metabolic process] which results in decreased abundance of Choline, in Body Regions (PMID 30612050)
- [epoxiconazole affects choline metabolic process] which affects the abundance of Choline, in Tissues (PMID 28601015)
- [bisphenol F results in increased neurotransmitter metabolic process] which results in increased abundance of Choline, in Brain (PMID 36030852)
